Organism: Pseudomonas aeruginosa PAO1
Location: Cytoplasmic
General function: oxidation-reduction process, metabolic process
Specific function: oxidoreductase activity, acting on the CH-CH group of donors, acyl-CoA dehydrogenase activity, flavin adenine dinucleotide binding

## Reactions
a 2,3,4-saturated fatty acyl CoA + an oxidized electron-transfer flavoprotein + H + => a trans-2-enoyl-CoA + a reduced electron-transfer flavoprotein
a 2,3,4-saturated fatty acyl CoA + an oxidized electron-transfer flavoprotein + H+ => a trans-2-enoyl-CoA + a reduced electron-transfer flavoprotein

## Gene Ontology
Function: oxidoreductase activity, acting on the CH-CH group of donors; acyl-CoA dehydrogenase activity; flavin adenine dinucleotide binding
Process: oxidation-reduction process; metabolic process

Protein: probable acyl-CoA dehydrogenase (PA0506)